alpha-Kdo-(2->4)-alpha-Kdo-(2->6)-(lauroyl)-lipid IVA (P. putida) (cpd46623) in ModelSEED biochemistry

formula C84H146N2O38P2, charge -6, mass 1854.015; SMILES CCCCCCCCCCCC(=O)O[C@H](CCCCCCCCC)CC(=O)N[C@H]1[C@H](OC[C@H]2O[C@H](OP(=O)([O-])[O-])[C@H](NC(=O)C[C@H](O)CCCCCCCCC)[C@@H](OC(=O)C[C@H](O)CCCCCCC)[C@@H]2O)O[C@H](CO[C@]2(C(=O)[O-])C[C@@H](O[C@]3(C(=O)[O-])C[C@@H](O)[C@@H](O)[C@@H]([C@H](O)CO)O3)[C@@H](O)[C@@H]([C@H](O)CO)O2)[C@@H](OP(=O)([O-])[O-])[C@@H]1OC(=O)C[C@H](O)CCCCCCC; InChIKey SGXWLWCABLLZGO-NCPRQVQQSA-H

Synonyms: (Kdo)2-(lauroyl)-lipid IVA (P. putida); lauroyl-(Kdo)2-lipid IV (A) (P. putida)

MetaCyc CPD-22410

Formed in:
- Dodecanoyl-ACP + alpha-Kdo-(2->4)-alpha-Kdo-(2->6)-lipid IVA (P. putida) <=> ACP + alpha-Kdo-(2->4)-alpha-Kdo-(2->6)-(lauroyl)-lipid IVA (P. putida) (rxn58100)
Consumed in:
- Dodecanoyl-ACP + alpha-Kdo-(2->4)-alpha-Kdo-(2->6)-(lauroyl)-lipid IVA (P. putida) <=> ACP + alpha-Kdo-(2->4)-alpha-Kdo-(2->6)-lipid A form C (P. putida) (rxn57482)